PSMD11: pathway-derived functional interactions
Reactome functional interaction network. Organism: Homo sapiens.

- PSMD11 acts on [catalysis] AMER1, ANAPC1, ANAPC10, ANAPC11, ANAPC15, ANAPC16, ANAPC2, ANAPC4, ANAPC5, ANAPC7, APC, APOBEC3G, AURKA, AURKB, AXIN1, AXIN2, BIRC2, BIRC3, BTRC, BUB1B, BUB3, CCDC22, CCND1, CCNE1, CCNE2, CD4, CD40, CD40LG, CDC16, CDC20, CDC23, CDC25A, CDC26, CDC27, CDC6, CDK1, CDK2, CDKN1A, CDKN1B, CFTR, CKS1B, COMMD1, COP1, CRY1, CRY2, CSNK1A1, CTNNB1, CUL1, CUL2, CUL3, CUL5, DVL1, DVL2, DVL3, EGLN1, EGLN3, ELOB, ELOC, EPAS1, FBXL7, FBXO5, FZR1, GLI1, GLI2, GLI3, GMNN, GSK3B, GTSE1, HECW1, HIF1A, HIF3A, HIVEP3, HNRNPD, ITCH, KLHL12, LIMD1, LTA, LTB, LTBR, MAD2L1, MAP3K14, MAPK6, NF1, NFE2L2, NFKB1, NFKB2, NFKBIA, NFKBIB, NFKBIE, NOTCH4, NUMB, OAZ1, OAZ2, OAZ3, ODC1, ORC1, PAK2, PER1, PER2, PLK1, PRICKLE1, PTEN, PTTG1, RB1, RBX1, REL, RELA, RELB, RNF146, ROBO3, RPS27A, RUNX2, RUNX3, SHH, SKP1, SKP2, SMURF2, SPOP, SPRED1, SUFU, TNF, TNFRSF11A, TNFRSF12A, TNFRSF13C, TNFRSF1B, TNFSF11, TNFSF12, TNFSF13B, TNFSF14, TNKS, TNKS2, TP53, TP73, TRAF2, TRAF3, UBA52, UBB, UBC, UBE2C, UBE2D1, UBE2E1, UBE2S, UBXN7, VHL, WWP1, ZSWIM8.
- PSMD11 is functionally linked, without direction, to [same complex, shared input] ADRM1, HEL-S-275, NEDD8, NUB1, PAAF1, PSMA1, PSMA2, PSMA3, PSMA4, PSMA5, PSMA6, PSMA7, PSMA8, PSMB1, PSMB2, PSMB3, PSMB4, PSMB5, PSMB6, PSMB7, PSMC1, PSMC2, PSMC3, PSMC4, PSMC5, PSMC6, PSMD1, PSMD10, PSMD12, PSMD13, PSMD14, PSMD2, PSMD3, PSMD4, PSMD5, PSMD6, PSMD7, PSMD8, PSME4, RIPPLY2, RPN2, SEM1, TBX6, UBD, UCHL5, USP14.